STK17B
Type: protein
Organism: Homo sapiens
Identifier: O94768
Protein name: Serine/threonine-protein kinase 17B

Curated causal relations that act on it:
- PRKD1 (Serine/threonine-protein kinase D1) up-regulates the activity of STK17B by phosphorylation.
  Evidence (PMID 21148796; Homo sapiens): Coexpression of DRAK2 and a constitutively active PKD mutant (CA-PKD1; PKD1-S738/742E) were sufficient to greatly enhance DRAK2 autophosphorylation, supporting the hypothesis that PKD catalytic activity promotes DRAK2 function. We note that PKD was able to phosphorylate DRAK2 outside of its C terminus, suggesting that PKD mediated phosphorylation occurs on a site in the 1-290 fragment of DRAK2.
- PRKCG (Protein kinase C gamma type) down-regulates the activity of STK17B by phosphorylation at Ser351 (PEDSSMVsKRFRFDD).
  Evidence (PMID 18084041; Mus musculus, NIH-3T3 cell): These results suggest that phosphorylation of Ser350 plays an essential role in regulating translocation of DRAK2 to the nucleus from the cytoplasm, possibly by affecting the activity of the NLS. Ectopic expression of PKC-gamma induced cytoplasmic localization of DRAK2 and PKC-gamma phosphorylated Ser350 flanking the NLS.